Pathway: glycerol degradation via glycerol kinase pathway
Organism: Aromatoleum aromaticum (strain DSM 19018 / LMG 30748 / EbN1) (Azoarcus sp. (strain EbN1))

Class: Polyol metabolism

Sub-pathway: sn-glycerol 3-phosphate from glycerol
Step 1 of 1: Glycerol kinase, gene glpK (AZOSEA25270), UniProt Q5P212, EC 2.7.1.30
  glycerol + ATP = sn-glycerol 3-phosphate + ADP + H(+) [RHEA:21644]
  Regulation: Inhibited by fructose 1,6-bisphosphate (FBP).
  Evidence for the pathway: by sequence model
